Source: MetaCyc pathway diagram

Processes:
1. H+ + toluene + O2 + NADH => 2-methylphenol + NAD+ + H2O
   catalysed by: toluene 2-monooxygenase (toluene ortho-monooxygenase hydroxylase TomA4 subunit, toluene ortho-monooxygenase hydroxylase TomA3 subunit, toluene ortho-monooxygenase TomA2 subunit, toluene ortho-monooxygenase hydroxylase TomA1 subunit, toluene ortho-monooxygenase TomA5 subunit)
2. H+ + 2-methylphenol + NADH + O2 => H2O + 3-methylcatechol + NAD+
   catalysed by: toluene 2-monooxygenase (toluene ortho-monooxygenase hydroxylase TomA4 subunit, toluene ortho-monooxygenase hydroxylase TomA3 subunit, toluene ortho-monooxygenase TomA2 subunit, toluene ortho-monooxygenase hydroxylase TomA1 subunit, toluene ortho-monooxygenase TomA5 subunit)
3. O2 + 3-methylcatechol => (2Z,4E)-2-hydroxy-5-methyl-6-oxohexa-2,4-dienoate + H+
   catalysed by: 3-methylcatechol 2,3-dioxygenase; TomB; TbuE; TodE
4. (2Z,4E)-2-hydroxy-5-methyl-6-oxohexa-2,4-dienoate + H2O => (2Z)-2-hydroxypenta-2,4-dienoate + H+ + acetate
   catalysed by: TodF; 2-hydroxy-6-oxohepta-2,4-dienoate hydrolase; 2-hydroxymuconate semialdehyde hydrolase
5. H2O + (2Z)-2-hydroxypenta-2,4-dienoate => (S)-4-hydroxy-2-oxopentanoate
   catalysed by: AhdF (needs or is activated by Mg2+) (inhibited by Hg2+); 2-oxopent-4-enoate hydratase; MhpD (needs or is activated by Mn2+) (inhibited by oxalate); XylJ; TodG; CnbE
6. (S)-4-hydroxy-2-oxopentanoate <=> acetaldehyde + pyruvate
   catalysed by: 4-hydroxy-2-oxovalerate aldolase; MhpE; DmpG (needs or is activated by Mn2+) (inhibited by Zn2+, NADH); TodH; CmtG; XylK
7. NAD+ + acetaldehyde + coenzyme A <=> H+ + NADH + acetyl-CoA
   catalysed by: aldehyde dehydrogenase; AdhE; EutE; 133318 [chloroplast]; MhpF; TodI; DmpF; acetaldehyde dehydrogenase; CmtH; AdhE (needs or is activated by NAD+, a thiol, Fe2+, 3-pyridinecarboxaldehyde adenine dinucleotide) (inhibited by benzaldehyde, ADP-D-ribose, AMP, guaiacol)

The pathway described above is: toluene degradation I (aerobic) (via o-cresol)

Identifier: PWY-5180
